EC 5.5.1 (BRENDA)
KEGG pathways: Aminobenzoate degradation; Biosynthesis of secondary metabolites; Biosynthesis of type II polyketide products; Microbial metabolism in diverse environments
MetaCyc pathways: 3,4,6-trichlorocatechol degradation; 3-chlorocatechol degradation II (ortho); 4-methylcatechol degradation (ortho cleavage); 4-sulfocatechol degradation; 6-methylpretetramide biosynthesis; actinorhodin biosynthesis; equisetin biosynthesis; sch210971 and sch210972 biosynthesis